Cyclic-Ketones (cpd26765) in ModelSEED biochemistry

Synonyms: a cyclic ketone

MetaCyc Cyclic-Ketones

Formed in:
- Cyclic-Alcohols + Quinones <=> Cyclic-Ketones + Reduced-Quinones (rxn21567, EC 1.1.5.7)
- Cyclic-Alcohols + Quinones <=> Cyclic-Ketones (rxn47032, EC 1.1.5.7)